The Wntless Protein (Wls) Family (TC 8.A.56)

Transporter Classification Database family. Class 8: Accessory Factors Involved in Transport; subclass 8.A: Auxiliary transport proteins.

wls, (srt, evi) of Drosophila is a segment polarity gene required for wingless (wg)-dependent patterning processes, acting in both wg-sending cells and wg-target cells. In non-neuronal cells, Wls directs wg secretion. The Wls traffic loop encompasses the Golgi, the cell surface, an endocytic compartment and a retrograde route leading back to the Golgi, and involves clathrin-mediated endocytosis and the retromer complex (a conserved protein complex consisting of Vps35 and Vps26) (Bänziger et al. 2006). In neuronal cells (the larval motorneuron NMJ), the wg signal moves across the synapse via the release of Wls-containing exosome-like vesicles (Korkut et al. 2009). Postsynaptic Wls is required for the trafficking of fz2 through the fz2-interacting protein Grip. Sprinter (Srt) is required for secretioin of wingless (Wg) (Goodman et al. 2006) as Wg is retained by evi mutant cells (Bartscherer et al. 2006).

Wnt proteins comprise a large class of secreted signaling molecules with key roles during embryonic development and throughout adult life. Porcupine and Wntless/Evi/Sprinter are required in Wnt-producing cells for the processing and secretion of many Wnt proteins, and secretion occurs independently of lipid modification (Ching et al. 2008). All Wnts, except WntD, require Wls for secretion. All Wnts, except WntD, also contain a conserved serine residue (in Wg S239), which is essential for their functional and physical interaction with Wls. Finally, all Wnts except WntD, require the acyltransferase Porcupine for activity and for functionally interacting with Wls. Thus, Por-mediated lipidation of the S239-equivalent residue is essential for the interaction with, and secretion by, Wls (Herr and Basler 2012; Tang et al. 2012). Together with the cargo receptor Evi/WIs, Wnts are transported through endosomal compartments onto exosomes, a process that requires the R-SNARE Ykt6 (Gross et al. 2012). the Bro1-domain-containing protein Myopic (Mop) is indispensable for endosomal trafficking of Wg and Wls. Reductions in Mop leads to trapping of Wg and Wls in the early endosomes (Pradhan-Sundd and Verheyen 2014).

Xenopus laevis Wntless (XWntless) regulates the secretion of a specific Wnt ligand, XWnt4, and this regulation is required for eye development. The Retromer complex is required for XWntless recycling to regulate the XWnt4-mediated eye development. Inhibition of Retromer function by Vps35 morpholino (MO) results in various Wnt deficiency phenotypes, affecting mesoderm induction, gastrulation cell movements, neural induction, neural tube closure, and eye development (Kim et al. 2009). Disrupting the secretion of human Wnt5a also induced ER stress in mammalian cells, and a C-terminal KKVY-motif of Wg is required for its retrograde Golgi-to-ER transport, thus inducing ER stress. However, ER stress resulting from Wnt secretion impairment could be readily explained by its inability to leave the ER, and not resulting from Golgi-to-ER retrograde transport (Tang 2016).

Evi/Wntless plays a role in exporting Wnt proteins (Wolf and Boutros 2023). Intercellular communication by Wnt proteins governs many essential processes during development, tissue homeostasis and disease in all metazoans. Many context-dependent effects are initiated in the Wnt-producing cells and depend on the export of lipidated Wnt proteins. After lipid modification by the acyl-transferase, Porcupine, Wnt proteins bind their dedicated cargo protein Evi/Wntless for transport and secretion. Evi/Wntless and Porcupine are conserved transmembrane proteins, and their 3D structures are known. Wolf and Boutros 2023 summarized studies and structural data highlighting how Wnts are transported from the ER to the plasma membrane, and the role of SNX3-retromer during the recycling of its cargo receptor Evi/Wntless. The regulation of Wnt export through a post-translational mechanism and the importance of Wnt secretion for organ development and cancer are discussed.